One subsystem of Human-GEM, a genome-scale metabolic model of Homo sapiens: 4012 reactions and 533 genes (part 6 of 22).

reaction | equation | compartment | EC | gene rule | PMID
transport of alanine (cytosol to extracellular) and asparagine (extracellular to cytosol) | alanine [cytosol] + asparagine [extracellular] + Na+ [extracellular] => alanine [extracellular] + asparagine [cytosol] + Na+ [cytosol] | several | - | SLC1A5 | 14770309, 14770310
transport of alanine (extracellular to cytosol) and asparagine (cytosol to extracellular) | alanine [extracellular] + asparagine [cytosol] + Na+ [extracellular] => alanine [cytosol] + asparagine [extracellular] + Na+ [cytosol] | several | - | SLC1A5 | 14770309, 14770310
transport of alanine (cytosol to extracellular) and valine (extracellular to cytosol) | alanine [cytosol] + Na+ [extracellular] + valine [extracellular] => alanine [extracellular] + Na+ [cytosol] + valine [cytosol] | several | - | - | 14770309, 14770310
transport of alanine (extracellular to cytosol) and valine (cytosol to extracellular) | alanine [extracellular] + Na+ [extracellular] + valine [cytosol] => alanine [cytosol] + Na+ [cytosol] + valine [extracellular] | several | - | - | 14770309, 14770310
transport of alanine (cytosol to extracellular) and threonine (extracellular to cytosol) | alanine [cytosol] + Na+ [extracellular] + threonine [extracellular] => alanine [extracellular] + Na+ [cytosol] + threonine [cytosol] | several | - | SLC1A5 or SLC1A4 | 14770309, 14770310
transport of alanine (extracellular to cytosol) and threonine (cytosol to extracellular) | alanine [extracellular] + Na+ [extracellular] + threonine [cytosol] => alanine [cytosol] + Na+ [cytosol] + threonine [extracellular] | several | - | SLC1A5 or SLC1A4 | 14770309, 14770310
transport of alanine (cytosol to extracellular) and lysine (extracellular to cytosol) | alanine [cytosol] + lysine [extracellular] => alanine [extracellular] + lysine [cytosol] | several | - | SLC7A9 and SLC3A1 | 14770309, 14770310
transport of alanine (extracellular to cytosol) and homoserine (cytosol to extracellular) | alanine [extracellular] + homoserine [cytosol] + Na+ [extracellular] => alanine [cytosol] + homoserine [extracellular] + Na+ [cytosol] | several | - | - | 14770309, 14770310
transport of alanine (cytosol to extracellular) and arginine (extracellular to cytosol) | alanine [cytosol] + arginine [extracellular] => alanine [extracellular] + arginine [cytosol] | several | - | SLC7A9 and SLC3A1 | 14770309, 14770310
transport of alanine (extracellular to cytosol) and isoleucine (cytosol to extracellular) | alanine [extracellular] + isoleucine [cytosol] + Na+ [extracellular] => alanine [cytosol] + isoleucine [extracellular] + Na+ [cytosol] | several | - | - | 14770309, 14770310
transport of alanine (cytosol to extracellular) and ornithine (extracellular to cytosol) | alanine [cytosol] + ornithine [extracellular] => alanine [extracellular] + ornithine [cytosol] | several | - | SLC7A9 and SLC3A1 | 14770309, 14770310
transport of alanine (extracellular to cytosol) and lysine (cytosol to extracellular) | alanine [extracellular] + lysine [cytosol] + Na+ [extracellular] => alanine [cytosol] + lysine [extracellular] + Na+ [cytosol] | several | - | (SLC7A6 and SLC3A2) or (SLC7A7 and SLC3A2) | 14770309, 14770310
transport of alanine (cytosol to extracellular) and histidine (extracellular to cytosol) | alanine [cytosol] + histidine [extracellular] => alanine [extracellular] + histidine [cytosol] | several | - | SLC7A9 and SLC3A1 | 14770309, 14770310
transport of alanine (extracellular to cytosol) and arginine (cytosol to extracellular) | alanine [extracellular] + arginine [cytosol] + Na+ [extracellular] => alanine [cytosol] + arginine [extracellular] + Na+ [cytosol] | several | - | (SLC7A6 and SLC3A2) or (SLC7A7 and SLC3A2) | 14770309, 14770310
transport of alanine (cytosol to extracellular) and citrulline (extracellular to cytosol) | alanine [cytosol] + citrulline [extracellular] => alanine [extracellular] + citrulline [cytosol] | several | - | SLC7A9 and SLC3A1 | 14770309, 14770310
transport of alanine (extracellular to cytosol) and ornithine (cytosol to extracellular) | alanine [extracellular] + Na+ [extracellular] + ornithine [cytosol] => alanine [cytosol] + Na+ [cytosol] + ornithine [extracellular] | several | - | (SLC7A6 and SLC3A2) or (SLC7A7 and SLC3A2) | 14770309, 14770310
transport of alanine (cytosol to mitochondria) | alanine [cytosol] <=> alanine [mitochondria] | several | - | SFXN1 | 30442778
transport of alanine (cytosol to peroxisome) | alanine [cytosol] <=> alanine [peroxisome] | several | - | PXMP2 | 19352492
L-Alanine Reversible Transport via Proton Symport, Lysosomal | alanine [lysosome] + H+ [lysosome] <=> alanine [cytosol] + H+ [cytosol] | several | - | SLC36A1 | 11390972, 11959859
Transport of L-Cystine (L-Alanine antiport) by B0, +At Transporter | alanine [cytosol] + cystine [extracellular] => alanine [extracellular] + cystine [cytosol] | several | - | SLC7A9 and SLC3A1 | 10958334, 19184091, 18195088, 11546643
transport of alanine (extracellular to cytosol) and histidine (cytosol to extracellular) | alanine [extracellular] + histidine [cytosol] + Na+ [extracellular] => alanine [cytosol] + histidine [extracellular] + Na+ [cytosol] | several | - | - | 14770309, 14770310
transport of histidine (cytosol to extracellular) | histidine [cytosol] <=> histidine [extracellular] | several | - | (SLC7A8 and SLC3A2) or SLC7A2 or (SLC7A5 and SLC3A2) or SLC36A1 or (SLC7A7 and SLC3A2) or SLC7A3 | 14770310, 11004451, 15465786, 16082501, 17466261, 7718542, 10049700, 10072483, 10391915, 10574970, 11311135, 11389679, 11557028, 11564694, 11742812, 11827462, 12117417, 12824232, 14574404, 7690540, 9751058, 9759917, 12883891, 16288981, 1904693, 4424190, 6432599, 9868191
transport of histidine (extracellular to cytosol) | histidine [extracellular] + Na+ [extracellular] => histidine [cytosol] + Na+ [cytosol] | several | - | SLC38A2 or SLC38A4 | 10823827, 12845534
transport of histidine (cytosol to extracellular) and lysine (extracellular to cytosol) | histidine [cytosol] + lysine [extracellular] <=> histidine [extracellular] + lysine [cytosol] | several | - | SLC7A6 and SLC3A2 | 14770309, 14770310
transport of histidine (extracellular to cytosol) | H+ [cytosol] + histidine [extracellular] + 2 Na+ [extracellular] => H+ [extracellular] + histidine [cytosol] + 2 Na+ [cytosol] | several | - | SLC38A3 | -
transport of arginine (cytosol to extracellular) and histidine (extracellular to cytosol) | arginine [cytosol] + histidine [extracellular] <=> arginine [extracellular] + histidine [cytosol] | several | - | SLC7A6 and SLC3A2 | 14770309, 14770310
transport of arginine (extracellular to cytosol) | arginine [extracellular] => arginine [cytosol] | several | - | SLC7A2 or SLC38A4 or SLC7A1 or SLC7A3 | 17466261, 7718542, 10049700, 10072483, 10391915, 10574970, 11004451, 11311135, 11389679, 11557028, 11564694, 11742812, 11827462, 12117417, 12824232, 14574404, 14770310, 7690540, 9751058, 9759917, 12883891, 16288981, 1904693, 4424190, 6432599, 9868191, 15465786, 16082501
transport of arginine (cytosol to extracellular) and lysine (extracellular to cytosol) | arginine [cytosol] + lysine [extracellular] <=> arginine [extracellular] + lysine [cytosol] | several | - | SLC7A6 and SLC3A2 | 14770309, 14770310
transport of arginine (cytosol to extracellular) and ornithine (extracellular to cytosol) | arginine [cytosol] + ornithine [extracellular] <=> arginine [extracellular] + ornithine [cytosol] | several | - | SLC7A6 and SLC3A2 | 14770309, 14770310
transport of arginine (cytosol to extracellular) and citrulline (extracellular to cytosol) | arginine [cytosol] + citrulline [extracellular] <=> arginine [extracellular] + citrulline [cytosol] | several | - | SLC7A6 and SLC3A2 | 14770309, 14770310
transport of arginine (extracellular to cytosol) and glycine (cytosol to extracellular) | arginine [extracellular] + glycine [cytosol] => arginine [cytosol] + glycine [extracellular] | several | - | SLC7A9 and SLC3A1 | 14770309, 14770310
transport of arginine (cytosol to extracellular) and glycine (extracellular to cytosol) | arginine [cytosol] + glycine [extracellular] + Na+ [extracellular] => arginine [extracellular] + glycine [cytosol] + Na+ [cytosol] | several | - | (SLC7A6 and SLC3A2) or (SLC7A7 and SLC3A2) | 14770309, 14770310
transport of arginine (extracellular to cytosol) and glutamine (cytosol to extracellular) | arginine [extracellular] + glutamine [cytosol] => arginine [cytosol] + glutamine [extracellular] | several | - | SLC7A9 and SLC3A1 | 14770309, 14770310
transport of arginine (cytosol to extracellular) and glutamine (extracellular to cytosol) | arginine [cytosol] + glutamine [extracellular] + Na+ [extracellular] => arginine [extracellular] + glutamine [cytosol] + Na+ [cytosol] | several | - | (SLC7A6 and SLC3A2) or (SLC7A7 and SLC3A2) | 14770309, 14770310
transport of arginine (extracellular to cytosol) and serine (cytosol to extracellular) | arginine [extracellular] + serine [cytosol] => arginine [cytosol] + serine [extracellular] | several | - | SLC7A9 and SLC3A1 | 14770309, 14770310
transport of arginine (cytosol to extracellular) and serine (extracellular to cytosol) | arginine [cytosol] + Na+ [extracellular] + serine [extracellular] => arginine [extracellular] + Na+ [cytosol] + serine [cytosol] | several | - | (SLC7A6 and SLC3A2) or (SLC7A7 and SLC3A2) | 14770309, 14770310
transport of arginine (extracellular to cytosol) and methionine (cytosol to extracellular) | arginine [extracellular] + methionine [cytosol] => arginine [cytosol] + methionine [extracellular] | several | - | SLC7A9 and SLC3A1 | 14770309, 14770310
transport of arginine (cytosol to extracellular) and methionine (extracellular to cytosol) | arginine [cytosol] + methionine [extracellular] + Na+ [extracellular] => arginine [extracellular] + methionine [cytosol] + Na+ [cytosol] | several | - | (SLC7A6 and SLC3A2) or (SLC7A7 and SLC3A2) | 14770309, 14770310
transport of arginine (extracellular to cytosol) and tryptophan (cytosol to extracellular) | arginine [extracellular] + tryptophan [cytosol] => arginine [cytosol] + tryptophan [extracellular] | several | - | SLC7A9 and SLC3A1 | 14770309, 14770310
transport of arginine (cytosol to extracellular) and tryptophan (extracellular to cytosol) | arginine [cytosol] + Na+ [extracellular] + tryptophan [extracellular] => arginine [extracellular] + Na+ [cytosol] + tryptophan [cytosol] | several | - | (SLC7A6 and SLC3A2) or (SLC7A7 and SLC3A2) | 14770309, 14770310
transport of arginine (extracellular to cytosol) and phenylalanine (cytosol to extracellular) | arginine [extracellular] + phenylalanine [cytosol] => arginine [cytosol] + phenylalanine [extracellular] | several | - | SLC7A9 and SLC3A1 | 14770309, 14770310
transport of arginine (cytosol to extracellular) and phenylalanine (extracellular to cytosol) | arginine [cytosol] + Na+ [extracellular] + phenylalanine [extracellular] => arginine [extracellular] + Na+ [cytosol] + phenylalanine [cytosol] | several | - | (SLC7A6 and SLC3A2) or (SLC7A7 and SLC3A2) | 14770309, 14770310
transport of arginine (extracellular to cytosol) and tyrosine (cytosol to extracellular) | arginine [extracellular] + tyrosine [cytosol] => arginine [cytosol] + tyrosine [extracellular] | several | - | SLC7A9 and SLC3A1 | 14770309, 14770310
transport of arginine (cytosol to extracellular) and tyrosine (extracellular to cytosol) | arginine [cytosol] + Na+ [extracellular] + tyrosine [extracellular] => arginine [extracellular] + Na+ [cytosol] + tyrosine [cytosol] | several | - | (SLC7A6 and SLC3A2) or (SLC7A7 and SLC3A2) | 14770309, 14770310
transport of arginine (extracellular to cytosol) and cysteine (cytosol to extracellular) | arginine [extracellular] + cysteine [cytosol] => arginine [cytosol] + cysteine [extracellular] | several | - | SLC7A9 and SLC3A1 | 14770309, 14770310
transport of arginine (cytosol to extracellular) and cysteine (extracellular to cytosol) | arginine [cytosol] + cysteine [extracellular] + Na+ [extracellular] => arginine [extracellular] + cysteine [cytosol] + Na+ [cytosol] | several | - | (SLC7A6 and SLC3A2) or (SLC7A7 and SLC3A2) | 14770309, 14770310
transport of arginine (extracellular to cytosol) and leucine (cytosol to extracellular) | arginine [extracellular] + leucine [cytosol] => arginine [cytosol] + leucine [extracellular] | several | - | SLC7A9 and SLC3A1 | 14770309, 14770310
transport of arginine (cytosol to extracellular) and leucine (extracellular to cytosol) | arginine [cytosol] + leucine [extracellular] + Na+ [extracellular] => arginine [extracellular] + leucine [cytosol] + Na+ [cytosol] | several | - | (SLC7A6 and SLC3A2) or (SLC7A7 and SLC3A2) | 14770309, 14770310
transport of arginine (extracellular to cytosol) and proline (cytosol to extracellular) | arginine [extracellular] + proline [cytosol] => arginine [cytosol] + proline [extracellular] | several | - | SLC7A9 and SLC3A1 | 14770309, 14770310
transport of arginine (cytosol to extracellular) and proline (extracellular to cytosol) | arginine [cytosol] + Na+ [extracellular] + proline [extracellular] => arginine [extracellular] + Na+ [cytosol] + proline [cytosol] | several | - | (SLC7A6 and SLC3A2) or (SLC7A7 and SLC3A2) | 14770309, 14770310
transport of arginine (extracellular to cytosol) and asparagine (cytosol to extracellular) | arginine [extracellular] + asparagine [cytosol] => arginine [cytosol] + asparagine [extracellular] | several | - | SLC7A9 and SLC3A1 | 14770309, 14770310
transport of arginine (cytosol to extracellular) and asparagine (extracellular to cytosol) | arginine [cytosol] + asparagine [extracellular] + Na+ [extracellular] => arginine [extracellular] + asparagine [cytosol] + Na+ [cytosol] | several | - | (SLC7A6 and SLC3A2) or (SLC7A7 and SLC3A2) | 14770309, 14770310
transport of arginine (extracellular to cytosol) and valine (cytosol to extracellular) | arginine [extracellular] + valine [cytosol] => arginine [cytosol] + valine [extracellular] | several | - | SLC7A9 and SLC3A1 | 14770309, 14770310
transport of arginine (cytosol to extracellular) and valine (extracellular to cytosol) | arginine [cytosol] + Na+ [extracellular] + valine [extracellular] => arginine [extracellular] + Na+ [cytosol] + valine [cytosol] | several | - | (SLC7A6 and SLC3A2) or (SLC7A7 and SLC3A2) | 14770309, 14770310
transport of arginine (extracellular to cytosol) and threonine (cytosol to extracellular) | arginine [extracellular] + threonine [cytosol] => arginine [cytosol] + threonine [extracellular] | several | - | SLC7A9 and SLC3A1 | 14770309, 14770310
transport of arginine (cytosol to extracellular) and threonine (extracellular to cytosol) | arginine [cytosol] + Na+ [extracellular] + threonine [extracellular] => arginine [extracellular] + Na+ [cytosol] + threonine [cytosol] | several | - | (SLC7A6 and SLC3A2) or (SLC7A7 and SLC3A2) | 14770309, 14770310
transport of arginine (extracellular to cytosol) and homoserine (cytosol to extracellular) | arginine [extracellular] + homoserine [cytosol] => arginine [cytosol] + homoserine [extracellular] | several | - | SLC7A9 and SLC3A1 | 14770309, 14770310
transport of arginine (cytosol to extracellular) and homoserine (extracellular to cytosol) | arginine [cytosol] + homoserine [extracellular] + Na+ [extracellular] => arginine [extracellular] + homoserine [cytosol] + Na+ [cytosol] | several | - | (SLC7A6 and SLC3A2) or (SLC7A7 and SLC3A2) | 14770309, 14770310
transport of arginine (extracellular to cytosol) and isoleucine (cytosol to extracellular) | arginine [extracellular] + isoleucine [cytosol] => arginine [cytosol] + isoleucine [extracellular] | several | - | SLC7A9 and SLC3A1 | 14770309, 14770310
transport of arginine (cytosol to extracellular) and isoleucine (extracellular to cytosol) | arginine [cytosol] + isoleucine [extracellular] + Na+ [extracellular] => arginine [extracellular] + isoleucine [cytosol] + Na+ [cytosol] | several | - | (SLC7A6 and SLC3A2) or (SLC7A7 and SLC3A2) | 14770309, 14770310
transport of arginine (extracellular to cytosol) | arginine [extracellular] + Na+ [extracellular] => arginine [cytosol] + Na+ [cytosol] | several | - | - | -
transport of arginine (cytosol to mitochondria) and lysine (mitochondria to cytosol) | arginine [cytosol] + H+ [inner mitochondria] + lysine [mitochondria] => arginine [mitochondria] + H+ [mitochondria] + lysine [cytosol] | several | - | SLC25A2 | 14598172
transport of arginine (mitochondria to cytosol) and lysine (cytosol to mitochondria) | arginine [mitochondria] + H+ [inner mitochondria] + lysine [cytosol] => arginine [cytosol] + H+ [mitochondria] + lysine [mitochondria] | several | - | SLC25A2 | 14598172
transport of arginine (cytosol to mitochondria) and ornithine (mitochondria to cytosol) | arginine [cytosol] + H+ [inner mitochondria] + ornithine [mitochondria] => arginine [mitochondria] + H+ [mitochondria] + ornithine [cytosol] | several | - | SLC25A15 or SLC25A2 | 14598172
transport of arginine (mitochondria to cytosol) and ornithine (cytosol to mitochondria) | arginine [mitochondria] + H+ [inner mitochondria] + ornithine [cytosol] => arginine [cytosol] + H+ [mitochondria] + ornithine [mitochondria] | several | - | SLC25A15 or SLC25A2 | 14598172
transport of arginine (cytosol to mitochondria) and histidine (mitochondria to cytosol) | arginine [cytosol] + H+ [inner mitochondria] + histidine [mitochondria] => arginine [mitochondria] + H+ [mitochondria] + histidine [cytosol] | several | - | SLC25A2 | 14598172
transport of arginine (mitochondria to cytosol) and histidine (cytosol to mitochondria) | arginine [mitochondria] + H+ [cytosol] + histidine [cytosol] => arginine [cytosol] + H+ [mitochondria] + histidine [mitochondria] | several | - | SLC25A2 | 14598172
transport of arginine (cytosol to mitochondria) and citrulline (mitochondria to cytosol) | arginine [cytosol] + citrulline [mitochondria] + H+ [inner mitochondria] => arginine [mitochondria] + citrulline [cytosol] + H+ [mitochondria] | several | - | SLC25A2 | 14598172
transport of arginine (mitochondria to cytosol) and citrulline (cytosol to mitochondria) | arginine [mitochondria] + citrulline [cytosol] + H+ [cytosol] => arginine [cytosol] + citrulline [mitochondria] + H+ [mitochondria] | several | - | SLC25A2 | 14598172
transport of arginine (cytosol to mitochondria) | arginine [cytosol] + H+ [inner mitochondria] => arginine [mitochondria] + H+ [mitochondria] | several | - | SLC25A15 or SLC25A2 | 14598172, 18406340
Arginine Mitochondrial Transport via Ornithine Carrier | arginine [cytosol] + H+ [mitochondria] <=> arginine [mitochondria] + H+ [cytosol] | several | - | SLC25A15 or SLC25A2 | 14598172, 8132483
Transport of Alanine by Y+Lat1 Or Y+Lat2 with Symporter of H | alanine [extracellular] + arginine [cytosol] + H+ [extracellular] => alanine [cytosol] + arginine [extracellular] + H+ [cytosol] | several | - | (SLC7A6 and SLC3A2) or (SLC7A7 and SLC3A2) | 11546643, 18195088
transport of arginine and chloride (extracellular to cytosol) | arginine [extracellular] + chloride [extracellular] + 2 Na+ [extracellular] => arginine [cytosol] + chloride [cytosol] + 2 Na+ [cytosol] | several | - | SLC6A14 | -
Transport of Glutamine by Y+Lat1 Or Y+Lat2 with Symporter of H | arginine [cytosol] + glutamine [extracellular] + H+ [extracellular] => arginine [extracellular] + glutamine [cytosol] + H+ [cytosol] | several | - | (SLC7A6 and SLC3A2) or (SLC7A7 and SLC3A2) | 11546643, 18195088
Arginine Transport by B0At3 | arginine [extracellular] + chloride [extracellular] + Na+ [extracellular] => arginine [cytosol] + chloride [cytosol] + Na+ [cytosol] | several | - | CLTRN and SLC6A18 | -
Transport of L-Histidine by Y+Lat1 Or Y+Lat2 Transporters | arginine [cytosol] + histidine [extracellular] + Na+ [extracellular] => arginine [extracellular] + histidine [cytosol] + Na+ [cytosol] | several | - | (SLC7A6 and SLC3A2) or (SLC7A7 and SLC3A2) | 11546643, 18195088
Putrescine Export via Putrescine/Arginine Antiporter | arginine [extracellular] + putrescine [cytosol] => arginine [cytosol] + putrescine [extracellular] | several | - | SLC7A7 and SLC3A2 | -
Transport of Histidine by Y+Lat1 Or Y+Lat2 with Symporter of H | arginine [cytosol] + H+ [extracellular] + histidine [extracellular] => arginine [extracellular] + H+ [cytosol] + histidine [cytosol] | several | - | (SLC7A6 and SLC3A2) or (SLC7A7 and SLC3A2) | 11546643, 18195088
Transport by Y+Lat-2 into Extracellular Space | arginine [extracellular] + N1-acetylspermidine [cytosol] => arginine [cytosol] + N1-acetylspermidine [extracellular] | several | - | SLC7A6 and SLC3A2 | 18660501
Transport of Leucine by Y+Lat1 Or Y+Lat2 with Symporter of H | arginine [cytosol] + H+ [extracellular] + leucine [extracellular] => arginine [extracellular] + H+ [cytosol] + leucine [cytosol] | several | - | (SLC7A6 and SLC3A2) or (SLC7A7 and SLC3A2) | 11546643, 18195088
transport of leucine (cytosol to extracellular) | leucine [cytosol] <=> leucine [extracellular] | several | - | (SLC7A8 and SLC3A2) or (SLC7A5 and SLC3A2) or SLC36A1 or SLC43A1 or (SLC7A7 and SLC3A2) or SLC43A2 | 12930836, 16288981, 911815, 10049700, 10574970, 11389679, 11557028, 11564694, 12824232, 14574404
transport of leucine (extracellular to cytosol) | leucine [extracellular] + Na+ [extracellular] => leucine [cytosol] + Na+ [cytosol] | several | - | SLC6A15 or SLC38A1 or SLC38A2 or SLC38A4 or SLC6A19 | 12930836, 17322374
transport of glycine (cytosol to extracellular) and leucine (extracellular to cytosol) | glycine [cytosol] + leucine [extracellular] <=> glycine [extracellular] + leucine [cytosol] | several | - | SLC7A5 and SLC3A2 | 14770309, 14770310
transport of glycine (extracellular to cytosol) | glycine [extracellular] => glycine [cytosol] | several | - | (SLC7A8 and SLC3A2) or (SLC7A5 and SLC3A2) or SLC36A1 or (SLC7A10 and SLC3A2) or SLC43A1 or SLC6A18 | 12930836, 16288981, 911815, 10049700, 10574970, 11389679, 11557028, 11564694, 12824232, 14574404
transport of glutamine (cytosol to extracellular) and glycine (extracellular to cytosol) | glutamine [cytosol] + glycine [extracellular] <=> glutamine [extracellular] + glycine [cytosol] | several | - | SLC7A5 and SLC3A2 | 14770309, 14770310
transport of glutamine (cytosol to extracellular) | glutamine [cytosol] <=> glutamine [extracellular] | several | - | (SLC7A8 and SLC3A2) or (SLC7A5 and SLC3A2) or SLC36A1 or SLC43A1 or (SLC7A7 and SLC3A2) | 12930836, 16288981, 911815, 10049700, 10574970, 11389679, 11557028, 11564694, 12824232, 14574404
transport of glutamine (extracellular to cytosol) | glutamine [extracellular] + Na+ [extracellular] => glutamine [cytosol] + Na+ [cytosol] | several | - | SLC6A15 or SLC1A5 or SLC38A1 or SLC38A2 or SLC38A4 or SLC6A19 | 12845534, 10823827, 11452978, 15632147
transport of glutamine (cytosol to extracellular) and serine (extracellular to cytosol) | glutamine [cytosol] + serine [extracellular] <=> glutamine [extracellular] + serine [cytosol] | several | - | (SLC7A5 and SLC3A2) or (SLC7A10 and SLC3A2) | 14770309, 14770310
transport of glutamine (cytosol to extracellular) and methionine (extracellular to cytosol) | glutamine [cytosol] + methionine [extracellular] <=> glutamine [extracellular] + methionine [cytosol] | several | - | SLC7A5 and SLC3A2 | 14770309, 14770310
transport of glutamine (cytosol to extracellular) and tryptophan (extracellular to cytosol) | glutamine [cytosol] + tryptophan [extracellular] <=> glutamine [extracellular] + tryptophan [cytosol] | several | - | SLC7A5 and SLC3A2 | 14770309, 14770310
transport of glutamine (cytosol to extracellular) and phenylalanine (extracellular to cytosol) | glutamine [cytosol] + phenylalanine [extracellular] <=> glutamine [extracellular] + phenylalanine [cytosol] | several | - | SLC7A5 and SLC3A2 | 14770309, 14770310
transport of glutamine (cytosol to extracellular) and tyrosine (extracellular to cytosol) | glutamine [cytosol] + tyrosine [extracellular] <=> glutamine [extracellular] + tyrosine [cytosol] | several | - | SLC7A5 and SLC3A2 | 14770309, 14770310
transport of cysteine (cytosol to extracellular) and glutamine (extracellular to cytosol) | cysteine [cytosol] + glutamine [extracellular] <=> cysteine [extracellular] + glutamine [cytosol] | several | - | (SLC7A10 and SLC3A2) or (SLC7A5 and SLC3A2) | 14770309, 14770310
transport of cysteine (extracellular to cytosol) | cysteine [extracellular] => cysteine [cytosol] | several | - | (SLC7A8 and SLC3A2) or (SLC7A5 and SLC3A2) or (SLC7A10 and SLC3A2) or SLC43A1 or (SLC7A7 and SLC3A2) or SLC7A3 | 12930836, 16288981, 911815, 10049700, 10574970, 11389679, 11557028, 11564694, 12824232, 14574404
transport of cysteine (cytosol to extracellular) and glycine (extracellular to cytosol) | cysteine [cytosol] + glycine [extracellular] <=> cysteine [extracellular] + glycine [cytosol] | several | - | (SLC7A8 and SLC3A2) or (SLC7A5 and SLC3A2) | 14770309, 14770310
transport of cysteine (cytosol to extracellular) and serine (extracellular to cytosol) | cysteine [cytosol] + serine [extracellular] <=> cysteine [extracellular] + serine [cytosol] | several | - | SLC7A5 and SLC3A2 | 14770309, 14770310
transport of cysteine (cytosol to extracellular) and methionine (extracellular to cytosol) | cysteine [cytosol] + methionine [extracellular] <=> cysteine [extracellular] + methionine [cytosol] | several | - | SLC7A5 and SLC3A2 | 14770309, 14770310
transport of cysteine (cytosol to extracellular) and tryptophan (extracellular to cytosol) | cysteine [cytosol] + tryptophan [extracellular] <=> cysteine [extracellular] + tryptophan [cytosol] | several | - | SLC7A5 and SLC3A2 | 14770309, 14770310
transport of cysteine (cytosol to extracellular) and phenylalanine (extracellular to cytosol) | cysteine [cytosol] + phenylalanine [extracellular] <=> cysteine [extracellular] + phenylalanine [cytosol] | several | - | SLC7A5 and SLC3A2 | 14770309, 14770310
transport of cysteine (cytosol to extracellular) and tyrosine (extracellular to cytosol) | cysteine [cytosol] + tyrosine [extracellular] <=> cysteine [extracellular] + tyrosine [cytosol] | several | - | SLC7A5 and SLC3A2 | 14770309, 14770310
transport of cysteine (extracellular to cytosol) and leucine (cytosol to extracellular) | cysteine [extracellular] + leucine [cytosol] => cysteine [cytosol] + leucine [extracellular] | several | - | SLC7A9 and SLC3A1 | 14770309, 14770310
transport of cysteine (cytosol to extracellular) and proline (extracellular to cytosol) | cysteine [cytosol] + proline [extracellular] <=> cysteine [extracellular] + proline [cytosol] | several | - | SLC7A5 and SLC3A2 | 14770309, 14770310
transport of asparagine (cytosol to extracellular) and cysteine (extracellular to cytosol) | asparagine [cytosol] + cysteine [extracellular] <=> asparagine [extracellular] + cysteine [cytosol] | several | - | SLC7A5 and SLC3A2 | 14770309, 14770310
transport of asparagine (extracellular to cytosol) | asparagine [extracellular] => asparagine [cytosol] | several | - | (SLC7A8 and SLC3A2) or (SLC7A5 and SLC3A2) or SLC36A1 or SLC43A1 or (SLC7A7 and SLC3A2) | 12930836, 16288981, 911815, 10049700, 10574970, 11389679, 11557028, 11564694, 12824232, 14574404
transport of asparagine (cytosol to extracellular) and glycine (extracellular to cytosol) | asparagine [cytosol] + glycine [extracellular] <=> asparagine [extracellular] + glycine [cytosol] | several | - | - | 14770309, 14770310
transport of asparagine (extracellular to cytosol) | asparagine [extracellular] + Na+ [extracellular] => asparagine [cytosol] + Na+ [cytosol] | several | - | SLC6A15 or SLC38A1 or SLC38A2 or SLC38A4 | 12845534, 10823827, 11452978, 15632147
transport of asparagine (cytosol to extracellular) and glutamine (extracellular to cytosol) | asparagine [cytosol] + glutamine [extracellular] <=> asparagine [extracellular] + glutamine [cytosol] | several | - | SLC7A5 and SLC3A2 | 14770309, 14770310
transport of asparagine (extracellular to cytosol) | asparagine [extracellular] + H+ [cytosol] + 2 Na+ [extracellular] => asparagine [cytosol] + H+ [extracellular] + 2 Na+ [cytosol] | several | - | SLC38A5 or SLC38A3 | -
transport of asparagine (cytosol to extracellular) and serine (extracellular to cytosol) | asparagine [cytosol] + serine [extracellular] <=> asparagine [extracellular] + serine [cytosol] | several | - | SLC7A5 and SLC3A2 | 14770309, 14770310
transport of asparagine (cytosol to extracellular) and methionine (extracellular to cytosol) | asparagine [cytosol] + methionine [extracellular] <=> asparagine [extracellular] + methionine [cytosol] | several | - | SLC7A5 and SLC3A2 | 14770309, 14770310
transport of asparagine (cytosol to extracellular) and tryptophan (extracellular to cytosol) | asparagine [cytosol] + tryptophan [extracellular] <=> asparagine [extracellular] + tryptophan [cytosol] | several | - | SLC7A5 and SLC3A2 | 14770309, 14770310
transport of asparagine (cytosol to extracellular) and phenylalanine (extracellular to cytosol) | asparagine [cytosol] + phenylalanine [extracellular] <=> asparagine [extracellular] + phenylalanine [cytosol] | several | - | SLC7A5 and SLC3A2 | 14770309, 14770310
transport of asparagine (cytosol to extracellular) and tyrosine (extracellular to cytosol) | asparagine [cytosol] + tyrosine [extracellular] <=> asparagine [extracellular] + tyrosine [cytosol] | several | - | SLC7A5 and SLC3A2 | 14770309, 14770310
transport of asparagine (cytosol to extracellular) and leucine (extracellular to cytosol) | asparagine [cytosol] + leucine [extracellular] <=> asparagine [extracellular] + leucine [cytosol] | several | - | SLC7A5 and SLC3A2 | 14770309, 14770310
transport of asparagine (cytosol to extracellular) and proline (extracellular to cytosol) | asparagine [cytosol] + proline [extracellular] <=> asparagine [extracellular] + proline [cytosol] | several | - | SLC7A5 and SLC3A2 | 14770309, 14770310
transport of asparagine (cytosol to extracellular) and valine (extracellular to cytosol) | asparagine [cytosol] + valine [extracellular] <=> asparagine [extracellular] + valine [cytosol] | several | - | SLC7A5 and SLC3A2 | 14770309, 14770310
transport of asparagine (cytosol to extracellular) and threonine (extracellular to cytosol) | asparagine [cytosol] + threonine [extracellular] <=> asparagine [extracellular] + threonine [cytosol] | several | - | SLC7A5 and SLC3A2 | 14770309, 14770310
transport of asparagine (cytosol to extracellular) and homoserine (extracellular to cytosol) | asparagine [cytosol] + homoserine [extracellular] <=> asparagine [extracellular] + homoserine [cytosol] | several | - | SLC7A5 and SLC3A2 | 14770309, 14770310
transport of asparagine (cytosol to extracellular) and isoleucine (extracellular to cytosol) | asparagine [cytosol] + isoleucine [extracellular] <=> asparagine [extracellular] + isoleucine [cytosol] | several | - | SLC7A5 and SLC3A2 | 14770309, 14770310
transport of asparagine (extracellular to cytosol) and glycine (cytosol to extracellular) | asparagine [extracellular] + glycine [cytosol] + Na+ [extracellular] => asparagine [cytosol] + glycine [extracellular] + Na+ [cytosol] | several | - | - | 14770309, 14770310
transport of asparagine (cytosol to extracellular) and glycine (extracellular to cytosol) | asparagine [cytosol] + glycine [extracellular] + Na+ [extracellular] => asparagine [extracellular] + glycine [cytosol] + Na+ [cytosol] | several | - | - | 14770309, 14770310
transport of asparagine (extracellular to cytosol) and glutamine (cytosol to extracellular) | asparagine [extracellular] + glutamine [cytosol] + Na+ [extracellular] => asparagine [cytosol] + glutamine [extracellular] + Na+ [cytosol] | several | - | SLC1A5 | 14770309, 14770310
transport of asparagine (cytosol to extracellular) and glutamine (extracellular to cytosol) | asparagine [cytosol] + glutamine [extracellular] + Na+ [extracellular] => asparagine [extracellular] + glutamine [cytosol] + Na+ [cytosol] | several | - | SLC1A5 | 14770309, 14770310
transport of asparagine (extracellular to cytosol) and serine (cytosol to extracellular) | asparagine [extracellular] + Na+ [extracellular] + serine [cytosol] => asparagine [cytosol] + Na+ [cytosol] + serine [extracellular] | several | - | SLC1A5 | 14770309, 14770310
transport of asparagine (cytosol to extracellular) and serine (extracellular to cytosol) | asparagine [cytosol] + Na+ [extracellular] + serine [extracellular] => asparagine [extracellular] + Na+ [cytosol] + serine [cytosol] | several | - | SLC1A5 | 14770309, 14770310
transport of asparagine (extracellular to cytosol) and cysteine (cytosol to extracellular) | asparagine [extracellular] + cysteine [cytosol] + Na+ [extracellular] => asparagine [cytosol] + cysteine [extracellular] + Na+ [cytosol] | several | - | SLC1A5 | 14770309, 14770310
transport of asparagine (cytosol to extracellular) and methionine (extracellular to cytosol) | asparagine [cytosol] + methionine [extracellular] + Na+ [extracellular] => asparagine [extracellular] + methionine [cytosol] + Na+ [cytosol] | several | - | - | 14770309, 14770310
transport of asparagine (extracellular to cytosol) and proline (cytosol to extracellular) | asparagine [extracellular] + Na+ [extracellular] + proline [cytosol] => asparagine [cytosol] + Na+ [cytosol] + proline [extracellular] | several | - | - | 14770309, 14770310
transport of asparagine (cytosol to extracellular) and tryptophan (extracellular to cytosol) | asparagine [cytosol] + Na+ [extracellular] + tryptophan [extracellular] => asparagine [extracellular] + Na+ [cytosol] + tryptophan [cytosol] | several | - | - | 14770309, 14770310
transport of asparagine (extracellular to cytosol) and valine (cytosol to extracellular) | asparagine [extracellular] + Na+ [extracellular] + valine [cytosol] => asparagine [cytosol] + Na+ [cytosol] + valine [extracellular] | several | - | - | 14770309, 14770310
transport of asparagine (cytosol to extracellular) and phenylalanine (extracellular to cytosol) | asparagine [cytosol] + Na+ [extracellular] + phenylalanine [extracellular] => asparagine [extracellular] + Na+ [cytosol] + phenylalanine [cytosol] | several | - | - | 14770309, 14770310
transport of asparagine (extracellular to cytosol) and threonine (cytosol to extracellular) | asparagine [extracellular] + Na+ [extracellular] + threonine [cytosol] => asparagine [cytosol] + Na+ [cytosol] + threonine [extracellular] | several | - | SLC1A5 | 14770309, 14770310
transport of asparagine (cytosol to extracellular) and tyrosine (extracellular to cytosol) | asparagine [cytosol] + Na+ [extracellular] + tyrosine [extracellular] => asparagine [extracellular] + Na+ [cytosol] + tyrosine [cytosol] | several | - | - | 14770309, 14770310
transport of asparagine (extracellular to cytosol) and homoserine (cytosol to extracellular) | asparagine [extracellular] + homoserine [cytosol] + Na+ [extracellular] => asparagine [cytosol] + homoserine [extracellular] + Na+ [cytosol] | several | - | - | 14770309, 14770310
transport of asparagine (cytosol to extracellular) and cysteine (extracellular to cytosol) | asparagine [cytosol] + cysteine [extracellular] + Na+ [extracellular] => asparagine [extracellular] + cysteine [cytosol] + Na+ [cytosol] | several | - | SLC1A5 or SLC1A4 | 14770309, 14770310
transport of asparagine (extracellular to cytosol) and isoleucine (cytosol to extracellular) | asparagine [extracellular] + isoleucine [cytosol] + Na+ [extracellular] => asparagine [cytosol] + isoleucine [extracellular] + Na+ [cytosol] | several | - | - | 14770309, 14770310
transport of asparagine (cytosol to extracellular) and leucine (extracellular to cytosol) | asparagine [cytosol] + leucine [extracellular] + Na+ [extracellular] => asparagine [extracellular] + leucine [cytosol] + Na+ [cytosol] | several | - | - | 14770309, 14770310
transport of asparagine (extracellular to cytosol) and lysine (cytosol to extracellular) | asparagine [extracellular] + lysine [cytosol] + Na+ [extracellular] => asparagine [cytosol] + lysine [extracellular] + Na+ [cytosol] | several | - | (SLC7A6 and SLC3A2) or (SLC7A7 and SLC3A2) | 14770309, 14770310
transport of asparagine (cytosol to extracellular) and proline (extracellular to cytosol) | asparagine [cytosol] + Na+ [extracellular] + proline [extracellular] => asparagine [extracellular] + Na+ [cytosol] + proline [cytosol] | several | - | - | 14770309, 14770310
transport of asparagine (extracellular to cytosol) and ornithine (cytosol to extracellular) | asparagine [extracellular] + Na+ [extracellular] + ornithine [cytosol] => asparagine [cytosol] + Na+ [cytosol] + ornithine [extracellular] | several | - | (SLC7A6 and SLC3A2) or (SLC7A7 and SLC3A2) | 14770309, 14770310
transport of asparagine (cytosol to extracellular) and valine (extracellular to cytosol) | asparagine [cytosol] + Na+ [extracellular] + valine [extracellular] => asparagine [extracellular] + Na+ [cytosol] + valine [cytosol] | several | - | - | 14770309, 14770310
transport of asparagine (extracellular to cytosol) and histidine (cytosol to extracellular) | asparagine [extracellular] + histidine [cytosol] + Na+ [extracellular] => asparagine [cytosol] + histidine [extracellular] + Na+ [cytosol] | several | - | - | 14770309, 14770310
transport of asparagine (cytosol to extracellular) and threonine (extracellular to cytosol) | asparagine [cytosol] + Na+ [extracellular] + threonine [extracellular] => asparagine [extracellular] + Na+ [cytosol] + threonine [cytosol] | several | - | SLC1A5 | 14770309, 14770310
transport of asparagine (extracellular to cytosol) | asparagine [extracellular] + H+ [cytosol] + Na+ [extracellular] => asparagine [cytosol] + H+ [extracellular] + Na+ [cytosol] | several | - | SLC38A5 or SLC38A1 or SLC38A2 or SLC38A4 | 12845534

Subsystem: Transport reactions